# Gpsm1 (G-protein signaling modulator 1)

Organism: Rattus norvegicus
Source: PhosphoSitePlus regulatory sites

Modified sites with a known effect (1):
- T625 phosphorylation: DVLPRGPtMPDEDFF | function: intracellular localization | note: regulation distribution of GPSM1 cellular puncta by T625 phosphorylation, cell stress and G-protein signaling | PMID 30404823

Protein type: GEF; GEF, misc.
UniProt: Q9R080
